MNXR193780: reaction in the MetaNetX namespace

Reaction: P. gingivalis Kdo2-lipid A (3'-deacylated, 4'-dephosphorylated) + H2O = P. gingivalis Kdo2-lipid A (3'-deacylated, non-phosphorylated) + phosphate
Mass and charge balanced.
Compounds:
- P. gingivalis Kdo2-lipid A (3'-deacylated, 4'-dephosphorylated) (MNXM1132815; metacycM:CPD-24243), C94H169N2O33P, charge -4, SMILES CCCCCCCCCCCCCCCC(=O)O[C@H](CCCCCCCCCCCC(C)C)CC(=O)N[C@H]1[C@H](OC[C@H]2O[C@H](OP(=O)([O-])[O-])[C@H](NC(=O)C[C@H](O)CCCCCCCCCCCC(C)C)[C@@H](OC(=O)C[C@H](O)CCCCCCCCCCCCC)[C@@H]2O)O[C@H](CO[C@]2(C(=O)[O-])C[C@@H](O[C@]3(C(=O)[O-])C[C@@H](O)[C@@H](O)[C@@H]([C@H](O)CO)O3)[C@@H](O)[C@@H]([C@H](O)CO)O2)[C@@H](O)[C@@H]1O
- H2O (WATER; mnx:WATER), H2O, charge 0, SMILES [H]O[H]
- P. gingivalis Kdo2-lipid A (3'-deacylated, non-phosphorylated) (MNXM1132828; metacycM:CPD-24257), C94H170N2O30, charge -2, SMILES CCCCCCCCCCCCCCCC(=O)O[C@H](CCCCCCCCCCCC(C)C)CC(=O)N[C@H]1[C@H](OC[C@H]2O[C@H](O)[C@H](NC(=O)C[C@H](O)CCCCCCCCCCCC(C)C)[C@@H](OC(=O)C[C@H](O)CCCCCCCCCCCCC)[C@@H]2O)O[C@H](CO[C@]2(C(=O)[O-])C[C@@H](O[C@]3(C(=O)[O-])C[C@@H](O)[C@@H](O)[C@@H]([C@H](O)CO)O3)[C@@H](O)[C@@H]([C@H](O)CO)O2)[C@@H](O)[C@@H]1O
- phosphate (MNXM9; chebi:43474), HO4P, charge -2, SMILES [H]OP(=O)([O-])[O-]
EC numbers: 3.1.3.M10

The same reaction in each source database:
- MetaCyc RXN-22262: P. gingivalis Kdo2-lipid A (3'-deacylated, 4'-dephosphorylated) + H2O => P. gingivalis Kdo2-lipid A (3'-deacylated, non-phosphorylated) + phosphate
